Cold Stress Induced Liver Injury of Mice through Activated NLRP3/Caspase-1/GSDMD Pyroptosis Signaling Pathway
Cold Stress Induced Liver Injury of Mice through Activated NLRP3/Caspase-1/GSDMD Pyroptosis Signaling Pathway. Yuanyuan Liu, et al. Biomolecules. 2022 Jul;12(7):927. PMC9312970, F9

A proposed model for molecular mechanisms involving pyroptosis signaling pathway related to cold stress in the liver of mice.

Candidate Homo sapiens genes, from OCR of the figure and alias matching: TLR4, GCLM, GSDMD
